Pathway figure: Multifaceted activities of CD44v6 in PaCIC
Paper: Ping-Pong—Tumor and Host in Pancreatic Cancer Progression. Wei Mu, et al. Front Oncol. 2019;9:1359. PMC6927459, F5
Automatic matches of the figure's words to Homo sapiens gene names (unchecked): MMP9, MMP2, LRP6, LRP5, MMP14, CD44, CTNNB1, RHOA, CXCR4, ILK, HIF1A, HGF, GRB2, CDC37, RUNX1, GATA2, CCND1, BAD, PPARD, IGF2, DKK1, YAP1, TGFBR1

Caption: Multifaceted activities of CD44v6 in PaCIC. (A) Upon HA crosslinking, CD44v6 initiates HAS, uPAR, MMP2, and MMP9 transcriptions, which promote HA assembly and matrix remodeling, where MMP14 contributes to proMMP2 and MMP9 cleavages. (B) CD44v6 can associate with α3β1 such that both molecules jointly contribute to FAK activation and motility. (C) CD44v6 can be cleaved by TACE and subsequently by the presenilin2 complex. The CD44ICD acts as a cotranscription factor, which together with CBP/p300 promotes CD44 transcription (D) By TNFα associating with TGFβRII, EMT protein expression is supported via Smad signaling. The association of CD44v6 with LRP5/6 supports Wnt/frizzled activation such that β-catenin leaves the suppressive complex and acts as cotranscription factor in NOTCH transcription. (E) There are several pathways whereby CD44v6 strengthens PaCIC survival and apoptosis resistance. cMET comes into proximity of CD44v6 via CD44v6-bound HGF. This initiates activation of the PI3K/Akt anti-apoptotic and of the Ras-ERK pathways. In addition, CD44v6 supports cMET transcription. A complex of CD44v6 with HAS, Annexin II, S100A, and activated ERM stabilizes MDR1 expression, which contributes to drug efflux. Finally, stress induces the association with and dephosphorylation of merlin, which attenuates the HIPPO pathway with upregulation of cIAP1/2 and caspace3 cleavage. (F) Some of the multiple activities of CD44v6 in stress protection via affecting the cells metabolism are summarized indicating whether altered metabolism is promoted by signaling cascades in the cytosol or depends on transcriptional activation (red arrows). The latter accounts particularly for β-catenin-TCF/LEF, β-catenin-HIF1α, and β-catenin-CD44ICD complexes, but also for the cooperation of CD44v6 with Tie2, TGFβR1, galectin 9, and BMPR, which affect transcription of a large range of distinct genes. Full name of proteins are listed in . CD44v6 is engaged in most steps of the metastatic cascade. The strongest impacts are seen in terms of survival, EMT induction and metabolic changes that guarantee unimpaired survival under hypoxic and poor nutrient conditions.
